A KEGG ortholog group

[Pathways]
* Pathogenic Escherichia coli infection (map05130)

[Networks]
* Pathogenic Escherichia coli (nt06180)
* TNF signaling (nt06516)
* Escherichia NleD to TNF-JNK signaling pathway (N00930)
* Escherichia NleD to TNF-p38 signaling pathway (N00931)

This ortholog is T3SS secreted effector NleD.
KEGG ortholog K23656
Symbol: nleD

[References]
* Marches O et al. Characterization of two non-locus of enterocyte effacement-encoded type III-translocated effectors, NleC and NleD, in attaching and effacing pathogens. Infect Immun 73:8411-7 (2005) doi:10.1128/IAI.73.12.8411-8417.2005
